Intracellular signaling pathways integrate dopamine and glutamate signals
Molecular substrates of action control in cortico-striatal circuits. Michael W. Shiflett, et al. Prog Neurobiol. ;95(1):1-13. PMC3175490, F2

Intracellular signaling pathways integrate dopamine and glutamate signals. D1 receptor activation increases adenylyl cyclase (AC) activation, cAMP formation, and PKA activation. PKA phosphorylates DARPP-32 at Thr-34 residue, making it a potent inhibitor of protein phosphatase-1 (PP-1). Inhibition of PP-1 indirectly increases extracellular signal regulated kinase (ERK) activation, by preventing PP-1 from dephosphorylating striatal-enriched phosphatase (STEP), which, when dephosphorylated, inhibits ERK. NMDA and AMPA receptor activation increases ca++ influx, whereas mGluR1 activation causes release of intracellular calcium through the phospholipase C (PLC), inositol trisphosphate (IP3) pathway. Ca++ activates a number of signaling pathways, including calcium and calmodulin-dependent kinase II (CamKII), and protein phosphatase 2B (PP-2B). PP-2B activation results in Thr-75 DARPP-32 phosphorylation, through casein kinase (ck) and cyclin-dependent kinase 5 (cdk5). When phospohrylated at Thr-75, DARPP-32 becomes an inhibitor of PKA. PP-2B also dephosphoryltes DARPP-32 at Thr-34. These effects negatively regulate ERK activation. CamKII activates ERK via the ras-raf-mek cascade. Thus ERK activation depends on the phosphorylation state of DARPP-32, which itself is sensitive to the relative activation of glutamate and DA receptors. ERK regulates gene expression through its phosphorylation of transcription factors, such as cAMP response element binding protein (CREB), and regulates neural excitability through its phosphorylation of the Kv4.2 channel. Red arrows indicate negative regulation of ERK, green arrows indicate positive regulation of ERK.

Possible Mus musculus genes, matched automatically to the figure's text: ac, Cdk5, ras
